DNA topoisomerase (type IB) (EC 5.6.2.1): catalytic mechanism

DNA topoisomerase IB (TopIB) is an enzyme that acts to relax both negative and positive supercoils generated during transcription and DNA replication. Due to of the size of the eukaryotic chromosome, removal of these supercoils can only be accomplished locally by introducing breaks into the DNA helix. TopIB mediates DNA relaxation by creating a transient single-strand break in the DNA duplex. This transient nick allows the broken strand to rotate around its intact complement, effectively removing local supercoils. Strand nicking results from the transesterification of an active-site tyrosine (Tyr-723 in human, Tyr-274 in the viral protein) at a DNA phosphodiester bond forming a 3-phosphotyrosine covalent enzyme-DNA complex. After DNA relaxation, the covalent intermediate is reversed when the released 5-OH of the broken strand reattacks the phosphotyrosine intermediate in a second transesterification reaction. The rate of religation is normally much faster than the rate of cleavage, and this ensures that the steady-state concentration of the covalent 3-phosphotyrosyl TopIB DNA complex remains low. A variety of DNA lesions and drugs have been shown to stabilize the covalent 3-phosphotyrosyl intermediate. Unlike most TopIBs, the enzyme isolated from the vaccinia virus exhibits specificity for cleavage at a consensus sequence: 5'-(T/C)CCTT-3' in the scissile strand with cleavage occuring after the last base. The viral TopIB is also the smallest topoisomerase known and is unusual in that it is resistant to the potent chemotherapeutic agent camptothecin (CPT). CPT is a natural product that was originally discovered because of its antitumor activity and was later demonstrated to cause the accumulation of TopIB DNA adducts in vitro and in vivo. CPTs bind the covalent 3-phosphotyrosyl intermediate and specifically block DNA religation, thus converting TopIB into a DNA-damaging agent. TopIB is the sole intramolecular target of CPT, and the cytotoxic effects of CPT poisoning are S-phase specific. During DNA replication, the replication fork is thought to collide with the trapped TopIB DNA complexes, resulting in double-strand breaks and ultimately cell death.
Reference protein: DNA topoisomerase 1B, OPG111 (P68698) of Vaccinia virus (strain Western Reserve) (VACV) (Vaccinia virus (strain WR))
Reaction: double-stranded DNA (CHEBI:4705) => double-stranded DNA (CHEBI:4705)

Catalytic residues:
- Lys167 (Lys167 in PDB 1a41 chain A, CATH 3.90.15.10): attractive charge-charge interaction, electrostatic stabiliser, hydrogen bond donor, proton acceptor, proton donor, proton relay
- Arg130 (Arg130 in PDB 1a41 chain A, CATH 3.90.15.10): attractive charge-charge interaction, electrostatic stabiliser, hydrogen bond donor, proton acceptor, proton donor, proton relay
- Tyr274 (Tyr274 in PDB 1a41 chain A, CATH 1.20.120.380): hydrogen bond acceptor, hydrogen bond donor, nucleofuge, nucleophile, proton acceptor, proton donor
- Arg223 (Arg223 in PDB 1a41 chain A, CATH 1.20.120.380): attractive charge-charge interaction, electrostatic stabiliser, hydrogen bond donor
- His265 (His265 in PDB 1a41 chain A, CATH 1.20.120.380): electrostatic stabiliser, hydrogen bond donor

Mechanism proposal 1 (rating 3 of 3): Tyr274 is the nucleophile for in-line displacement at the DNA phosphate group with the 5'-hydroxyl as the leaving group. The transition state is stabilised by Arg130 binding to one non-bridging oxygen, Arg223 and His265 binding to the other non-bridging oxygen, and Arg223 and Lys167 binding to the 5'-hydroxyl leaving group. Either Arg223 or a water molecule is involved in general base catalysis with respect to Tyr274 while Lys167 and Arg130 are involved in general acid catalysis with respect to the 5'-hydroxyl leaving group. Rotation of the DNA-enzyme intermediate around the uncleaved strand then occurs, relaxing the supercoiled DNA. The 5'-hydroxyl is then the nucleophile for in-line displacement at the DNA-enzyme intermediate. The transition state is stabilised in a similar way to that of DNA cleavage. Tyr274 is the leaving group and is protonated by Arg223/water.
Step 1. Water deprotonates Tyr274, initiating a nucleophilic in-line substitution at the DNA phosphate with a trigonal bipyramidal transition state. The leaving 5'-hydroxyl is initially protonated by Lys167, which in turn deprotonates Arg130, which deprotonates the initial acidic water in a concerted fashion.
Step 2. Before this catalytic step occurs the DNA-enzyme intermediate rotates around the uncleaved DNA strand, relaxing the supercoiled DNA. Water deprotonates Arg130, which in turn deprotonates Lys167, which deprotonates the rotated 5'-OH initiating a nucleophilic in-line substitution at the DNA phosphate with a trigonal bipyramidal transition state/ The eliminated Tyr274 deprotonates the initial acidic water molecule.
Chemical components: enzyme-substrate complex formation, intermediate terminated, native state of enzyme regenerated, bimolecular nucleophilic substitution, proton relay, enzyme-substrate complex cleavage, rate-determining step, overall reactant used, intermediate formation, proton transfer
References: Structural Basis for Specificity in the Poxvirus Topoisomerase (PMID:16885024); Proton Relay Mechanism of General Acid Catalysis by DNA Topoisomerase IB (PMID:11756402); The Structure of the Transition State of the Heterodimeric Topoisomerase I of Leishmania donovani as a Vanadate Complex with Nicked DNA (PMID:16487540); Mapping the active-site tyrosine of vaccinia virus DNA topoisomerase I. (PMID:2557629); Mutational Analysis of 39 Residues of Vaccinia DNA Topoisomerase Identifies Lys-220, Arg-223, and Asn-228 as Important for Covalent Catalysis (PMID:9079646); Chemical and Traditional Mutagenesis of Vaccinia DNA Topoisomerase Provides Insights to Cleavage Site Recognition and Transesterification Chemistry (PMID:18367446); Conservation of Structure and Mechanism between Eukaryotic Topoisomerase I and Site-Specific Recombinases (PMID:9529259); Mechanism of DNA transesterification by vaccinia topoisomerase: catalytic contributions of essential residues Arg-130, Gly-132, Tyr-136 and Lys-167 (PMID:9224599); Stereochemical Outcome and Kinetic Effects ofRp- andSp-Phosphorothioate Substitutions at the Cleavage Site of Vaccinia Type I DNA Topoisomerase† (PMID:10820030); A Model for the Mechanism of Human Topoisomerase I (PMID:9488652); The Role of Lysine 532 in the Catalytic Mechanism of Human Topoisomerase I (PMID:14594810)
